Reaction: Phosphatidylglycerol (yeast specific) (MNXM92562) + 100 phosphate (MNXM9) = Phosphatidylglycerophosphate (yeast specific) (MNXM92566) + 100 H2O (WATER)
Not balanced or not checked.
Compounds:
- Phosphatidylglycerol (yeast specific) (MNXM92562; biggM:pg_SC)
- phosphate (MNXM9; chebi:43474), HO4P, charge -2, SMILES [H]OP(=O)([O-])[O-]
- Phosphatidylglycerophosphate (yeast specific) (MNXM92566; biggM:pgp_SC)
- H2O (WATER; mnx:WATER), H2O, charge 0, SMILES [H]O[H]

The same reaction in each source database:
- BiGG: 0.01 Phosphatidylglycerol  yeast specific C3840H7244O1000P100 + Phosphate = H2O H2O + 0.01 Phosphatidylglycerophosphate  yeast specific C3840H7144O1300P200

Names: Phosphatidylglycerol phosphate phosphatase A yeast specific mitochondrial

Source identifiers: BiGG PGPPAm_SC
MetaNetX MNXR143274
